Sult1a1 (MGI:MGI:102896)
GO-CAM causal activity model. Organism: Mus musculus.

Annotated activities:
- Sult1a1 acts causally upstream of or within sulfation [sequence orthology: PMID 19548878]
- Sult1a1 has nucleotide binding [direct assay: PMID 12390022]
- Sult1a1 has sulfotransferase activity [direct assay: PMID 19548878]